Reaction: N-acetylputrescine (MNXM1153) + H2O2 (MNXM732620) + 3 Aminopropanal (MNXM736083) = N(1)-acetylspermidine (MNXM501) + O2 (MNXM735438) + H2O (WATER)
Not balanced or not checked.
Compounds:
- N-acetylputrescine (MNXM1153; chebi:58263), C6H15N2O, charge 1, SMILES CC(=O)NCCCC[NH3+]
- H2O2 (MNXM732620; chebi:16240), H2O2, charge 0, SMILES [H]OO[H]
- 3 Aminopropanal (MNXM736083; biggM:aproa)
- N(1)-acetylspermidine (MNXM501; chebi:58324), C9H23N3O, charge 2, SMILES CC(=O)NCCC[NH2+]CCCC[NH3+]
- O2 (MNXM735438; chebi:15379), O2, charge 0, SMILES O=O
- H2O (WATER; mnx:WATER), H2O, charge 0, SMILES [H]O[H]

The same reaction in each source database:
- BiGG: Hydrogen peroxide + 3 Aminopropanal C3H8NO + N Acetylputrescine C6H15N2O = N1-Acetylspermidine + H2O H2O + O2 O2

Names: Polyamine oxidase

Source identifiers: BiGG POLYAO
MetaNetX MNXR146089
